Zfp819 (MGI:MGI:1921650)
GO-CAM causal activity model. Organism: Mus musculus.

Annotated activities:
- Zfp819 acts causally upstream of or within negative regulation of DNA-templated transcription [PMID 25827285]
- Zfp819 acts causally upstream of or within positive regulation of apoptotic process [PMID 25827285]
Other statements:
- Zfp819 (located in nucleus) [PMID 25827285]